Lipoprotein biosynthesis (diacylglyceryl transfer) in Bartonella tribocorum (strain DSM 28219 / CCUG 45778 / CIP 105476 / IBS 506)

Class: Protein modification

Member: Phosphatidylglycerol--prolipoprotein diacylglyceryl transferase, gene lgt (BT_0733), UniProt A9IRA0, EC 2.5.1.145
  L-cysteinyl-[prolipoprotein] + a 1,2-diacyl-sn-glycero-3-phospho-(1'-sn-glycerol) = an S-1,2-diacyl-sn-glyceryl-L-cysteinyl-[prolipoprotein] + sn-glycerol 1-phosphate + H(+) [RHEA:56712]
  Location: Cell inner membrane; Multi-pass membrane protein
  Evidence for the pathway: by sequence model
